alpha-[3-[(Hydroxymethyl)nitrosoamino]propyl]-3-pyridinemethanol (cpd20834) in ModelSEED biochemistry

formula C10H15N3O3, charge 0, mass 225.0; SMILES O=NN(CO)CCCC(O)c1cccnc1; InChIKey UNFLQLWCJOTOPA-UHFFFAOYSA-N

KEGG C19580

Formed in:
- NADPH + O2 + H+ + 4-(Methylnitrosamino)-1-(3-pyridyl)-1-butanol => H2O + NADP + alpha-[3-[(Hydroxymethyl)nitrosoamino]propyl]-3-pyridinemethanol (rxn16262)
Consumed in:
- alpha-[3-[(Hydroxymethyl)nitrosoamino]propyl]-3-pyridinemethanol <=> Formaldehyde + alpha-[3-(Nitrosoamino)propyl]-3-pyridinemethanol (rxn16269)